DUMP biosynthesis in Shewanella sp. (strain ANA-3)

Class: Pyrimidine metabolism

Sub-pathway: dUMP from dCTP (dUTP route)
Step 1 of 2: dCTP deaminase, gene dcd (Shewana3_1763), UniProt A0KW27, EC 3.5.4.13
  dCTP + H2O + H(+) = dUTP + NH4(+) [RHEA:22680]
  Evidence for the pathway: by sequence model
Step 2 of 2: Deoxyuridine 5'-triphosphate nucleotidohydrolase, gene dut (Shewana3_3772), UniProt A0L1S1, EC 3.6.1.23
  dUTP + H2O = dUMP + diphosphate + H(+) [RHEA:10248]
  Cofactors: Mg(2+)
  Function: This enzyme is involved in nucleotide metabolism: it produces dUMP, the immediate precursor of thymidine nucleotides and it decreases the intracellular concentration of dUTP so that uracil cannot be incorporated into DNA.
  Evidence for the pathway: by sequence model
